Regulon: SdaR regulon
Species: Shewanella putrefaciens CN-32
Database: RegPrecise 3
Biological process: Glycerate utilization
Effector: Glycerate
Regulator family: SdaR
Regulator locus tag: Sputcn32_1473
Regulog: SdaR - Shewanellaceae
Regulator type: Transcription factor
Regulation mode: repressor
Size: 2 genes in 1 operons
Method: comparative genomics reconstruction; positions are relative to the first gene's start codon

Regulated operons:
Operon grtP-garK
  Site: TTTTGTGCGCACGCACAAAA at -190 (score 6.8)
  grtP (Sputcn32_1471): D-glycerate transporter, GntP family
  garK (Sputcn32_1470): Glycerate kinase (EC 2.7.1.31)
